MNXR174275: base-non-specific ribonuclease

Reaction: 3-Prime-Ribonucleoside-Monophosphates + 3-phosphooligonucleotides = RNA-Holder + H2O
Not balanced or not checked.
Compounds:
- 3-Prime-Ribonucleoside-Monophosphates (MNXM484541; seedM:cpd22057), C5H8O7P*, charge -2, SMILES [*][C@@H]1O[C@H](CO)[C@@H](OP(=O)([O-])[O-])[C@H]1O
- 3-phosphooligonucleotides (MNXM734592; seedM:cpd22082), C5H6O9P2*3, charge -3, SMILES [*]OP(=O)([O-])OC[C@H]1O[C@@H]([*])[C@H]([*])[C@@H]1OP(=O)([O-])[O-]
- RNA-Holder (MNXM681160; seedM:cpd28041), C10H14O16P3*4, charge -3, SMILES [*]OP(=O)([O-])OC[C@H]1O[C@@H]([*])[C@H](O)[C@@H]1OP(=O)([O-])OC[C@H]1O[C@@H]([*])[C@H](O)[C@@H]1OP(=O)([O-])O[*]
- H2O (WATER; mnx:WATER), H2O, charge 0, SMILES [H]O[H]
EC numbers: 3.1.27.1 (Transferred entry: 4.6.1.19)

The same reaction in each source database:
- ModelSEED rxn17839 (base-non-specific ribonuclease; 3.1.27.1-RXN.c; Escherichia coli ribonuclease I'; Escherichia coli ribonuclease II; RNAase CL; RNase (non-base specific); RNase II; RNase M; RNase Ms; RNase T2; acid RNase; acid ribonuclease; non-base specific ribonuclease; nonbase-specific RNase; nonspecific RNase; ribonnuclease (non-base specific); ribonuclease (non-base specific); ribonuclease II; ribonuclease M; ribonuclease N2; ribonuclease PP2; ribonuclease PP3; ribonuclease T2; ribonuclease U4; ribonucleate 3'-oligonucleotide hydrolase; ribonucleate nucleotido-2'-transferase (cyclizing)): H2O + RNA-Holder = 3-Prime-Ribonucleoside-Monophosphates + 3-phosphooligonucleotides
